Organism: Bos taurus
Type: enzyme
EC: 4.1.1.-
General function: Amino acid transport and metabolism

## Associated metabolites
Pyridoxal 5'-phosphate

Protein: Pyridoxal-dependent decarboxylase domain-containing protein 1 (gene PDXDC1, UniProt A7MBC2, BMDBP01364)